Organism: Homo sapiens
Location: Cell membrane; Single-pass type I membrane protein
General function: Involved in calcium ion binding
Specific function: Potential calcium-dependent cell-adhesion protein. May be involved in the establishment and maintenance of specific neuronal connections in the brain
Domains: Cadherin (PF00028), Cadherin_2 (PF08266)

Associated metabolites:
Calcium

Gene Ontology:
Component: membrane; cell part; plasma membrane
Function: cation binding; calcium ion binding; ion binding; metal ion binding; binding
Process: homophilic cell adhesion; cell-cell adhesion; cell adhesion; cellular process

References:
PMID 10380929

Protein: Protocadherin gamma-C5 (gene PCDHGC5, UniProt Q9Y5F6, HMDBP07931, locus 5q31); also called PCDH-gamma-C5